isopropanol dehydrogenase (NADP+)
EC 1.1.1.80
Class: Oxidoreductases > Acting on the CH-OH group of donors > With NAD+ or NADP+ as acceptor
Systematic name: propan-2-ol:NADP+ oxidoreductase
Also called: isopropanol dehydrogenase (NADP+)

## Reaction
  propan-2-ol + NADP+ = acetone + NADPH + H+

## Reactions in KEGG
  Acetone + NADPH + H+ <=> Propan-2-ol + NADP+ (R01550)

## Substrates
  propan-2-ol; NADP+

## Products
  acetone; NADPH; H+

## Pathways
  Butanoate metabolism (map00650)
  Metabolic pathways (map01100)

## Comment
  Also acts on other short-chain secondary alcohols and, slowly, on primary alcohols.

## Orthologs
  isopropanol dehydrogenase (NADP+) (adh, K23259)

## History
  EC 1.1.1.80 created 1972

## References
  Hoshino K. Organism producing isopropanol from acetone. V. Enzymological [studies] on the oxidation-reduction of Lactobacillus brevis var. hofuensis. [in Japanese]. Nippon Nogei Kagaku Kaishi 34:608-615 (1960)
  Hoshino K and Udagawa K. Organism producing isopropanol from acetone. VI. Isopropanol dehydrogenase and alcohol dehydrogenase of Lactobacillus brevis var. hofuensis. [in Japanese]. Nippon Nogei Kagaku Kaishi 34:616-619 (1960)
